GMP biosynthesis in Bacillus anthracis (strain A0248)

Class: Purine metabolism

Sub-pathway: GMP from XMP (L-Gln route)
Step 1 of 1: GMP synthase [glutamine-hydrolyzing], gene guaA (BAA_0311), UniProt C3PBL1, EC 6.3.5.2
  XMP + L-glutamine + ATP + H2O = GMP + L-glutamate + AMP + diphosphate + 2 H(+) [RHEA:11680]
  Evidence for the pathway: by sequence model
